EC 1.1.1.244: methanol dehydrogenase (BRENDA) (part 1 of 3)
Synonyms: activator-independent methanol dehydrogenase, ADH, BFZC1_05383, BsMdh, Bsph_4187, CNE_2c13570, dehydrogenase, methanol, group III NAD-dependent alcohol dehydrogenase, lxmdh, MDH, Mdh1, MDH2, Mdh3, MEDH, methanol dehydrogenase 2, More, NAD+ dependent methanol dehydrogenase, NAD-dependent MDH, NAD-dependent methanol dehydrogenase, XoxF
BRENDA pathways: ethanol fermentation; propanol degradation
KEGG pathways: Biosynthesis of secondary metabolites; Butanoate metabolism; Fatty acid degradation; Glycolysis / Gluconeogenesis; Methane metabolism; Microbial metabolism in diverse environments; Propanoate metabolism; Pyruvate metabolism
MetaCyc pathways: (S)-propane-1,2-diol degradation; acetaldehyde biosynthesis I; acetylene degradation (anaerobic); butanol and isobutanol biosynthesis (engineered); ethanol degradation I; ethanol degradation II; ethanolamine utilization; heterolactic fermentation; methanol oxidation to carbon dioxide; methanol oxidation to formaldehyde II; mixed acid fermentation; propane degradation I; propane degradation II; pyruvate fermentation to butanol I; pyruvate fermentation to butanol II (engineered); pyruvate fermentation to ethanol I; pyruvate fermentation to ethanol II; pyruvate fermentation to ethanol III; superpathway of fermentation (Chlamydomonas reinhardtii)

Protein:
- Bacillus methanolicus, Bacillus methanolicus C1, Desulfitobacterium hafniense, Desulfitobacterium hafniense Y51, Desulfofundulus kuznetsovii, Desulfofundulus kuznetsovii MGA3, Lysinibacillus fusiformis, Lysinibacillus fusiformis ZC1, Weizmannia coagulans, Weizmannia coagulans 36D1, Geobacillus stearothermophilus, Lysinibacillus xylanilyticus [Arfman 1997, Kloosterman 2002, Hektor 2002, Mueller 2015, Whitaker 2017, Le 2021]
- ATCC53907, three isozymes, two of the genes are encoded on the chromosome and one on a plasmid; Bacillus methanolicus MGA3 [Krog 2013]
- ATCC53907, three isozymes, two of the genes are encoded on the chromosome and one on a plasmid; NCIMB13113, three isozymes, two of the genes are encoded on the chromosome and one on a plasmid; Bacillus methanolicus [Krog 2013]
- KCTC 13423; Lysinibacillus xylanilyticus [Lee 2020]
- NCIMB13113, three isozymes, two of the genes are encoded on the chromosome and one on a plasmid; Bacillus methanolicus PB1 [Krog 2013]
- thermotolerant methylotrophic strain C1; Bacillus methanolicus [Arfman 1989, Arfman 1990, Vonck 1991, Arfman 1991, Arfman 1992]
- B1HX72; Lysinibacillus sphaericus [Mueller 2015]
- F8GNE5 (formerly Ralstonia eutropha); Cupriavidus necator, Cupriavidus necator N-1 [Wu 2016]
- I3DTM5, mdh (I3DTP7), mdh2 (I3DVX6), mdh1 (I3DX19), mdh2 (I3E2P9), mdh3 (I3E949); Bacillus methanolicus [Mueller 2015]
- I3DTM5, mdh2 (I3E2P9); Bacillus methanolicus, Bacillus methanolicus MGA3 [Ochsner 2014]
- I3DTM5, mdh2 (I3E2P9), mdh3 (I3E949); Bacillus methanolicus MGA3 [Mueller 2015]
- mdh (I3DTP7), mdh2 (I3DVX6), mdh1 (I3DX19); Bacillus methanolicus PB1 [Mueller 2015]
- mdh (P31005); Bacillus methanolicus, Bacillus methanolicus C1 [Yi 2018]
- mdh2 (I3E2P9); Bacillus methanolicus, Bacillus methanolicus MGA3, Bacillus methanolicus ATCC 53907 [Zhang 2018, Roth 2019]
- mdh3 (I3E949); Bacillus methanolicus, Bacillus methanolicus MGA3 [Price 2016]
- xoxF (B3FR84) (strains B18LD and OH75-2a); Beggiatoa alba [Jewell 2008]

Reaction and mechanism:
- methanol + NAD+ = formaldehyde + NADH + H+ (ping-pong mechanism in the absence of ACT protein); Bacillus methanolicus [Kloosterman 2002]
- methanol + NAD+ = formaldehyde + NADH + H+ ping-pong mechanism; Bacillus methanolicus [Arfman 1997]

Natural substrates and products:
- efficient coupling with the irreversible sequestration of formaldehyde by 3-hexulose-6-phosphate synthase (Hps) and 6-phospho-3-hexuloseisomerase (Phi) serves as the key driving force to pull the pathway equilibrium toward central metabolism; Bacillus methanolicus, Bacillus methanolicus MGA3 [Price 2016]
- ethanol + NAD+ -> ethanal + NADH; Bacillus methanolicus [Arfman 1989]
- formaldehyde + NADH + H+ <=> methanol + NAD+ (key step for both toxic formaldehyde elimination); Bacillus methanolicus, Bacillus methanolicus C1 [Yi 2018]
- methanol + NAD+ -> formaldehyde + NADH + H+; Bacillus methanolicus, Bacillus methanolicus C1, Lysinibacillus xylanilyticus [Kloosterman 2002, Hektor 2002, Lee 2020, Le 2021]
- methanol + NAD+ <=> formaldehyde + NADH + H+; Bacillus methanolicus, Bacillus methanolicus PB1, Bacillus methanolicus MGA3, Cupriavidus necator, Cupriavidus necator N-1, Weizmannia coagulans, Desulfitobacterium hafniense, Lysinibacillus fusiformis, Lysinibacillus sphaericus, Desulfofundulus kuznetsovii, Desulfofundulus kuznetsovii MGA3, Lysinibacillus fusiformis ZC1, Desulfitobacterium hafniense Y51, Weizmannia coagulans 36D1, Geobacillus stearothermophilus [Krog 2013, Wu 2016, Ochsner 2014, Mueller 2015, Whitaker 2017]
- methanol + NAD+ <=> formaldehyde + NADH + H+ (in nature, methanol dehydrogenase (Mdh), which converts methanol to formaldehyde, highly favors the reverse reaction); Bacillus methanolicus, Bacillus methanolicus MGA3 [Price 2016]
- methanol + NAD+ <=> formaldehyde + NADH + H+ (involved in initial methanol oxidation); Bacillus methanolicus [Arfman 1989, Arfman 1990, Vonck 1991, Arfman 1991]
- methanol + NAD+ <=> formaldehyde + NADH + H+ (key step for ethanol production in bacterial methylotrophy); Bacillus methanolicus, Bacillus methanolicus C1 [Yi 2018]
- methanol + NAD+; comment, then products: KCTC 13423 formaldehyde + NADH + H+; Lysinibacillus xylanilyticus [Lee 2020]

Substrates and products:
- all Mdh isozymes catalyze the oxidation of methanol, but the catalytic activity for methanol is considerably lower than for most other alcohols tested. The isozymes exhibit a broad and different substrate specificity range, and display both dehydrogenase and reductase activities. Isozyme Mdh3 shows the highest activity of all isozymes; Bacillus methanolicus, Bacillus methanolicus PB1, Bacillus methanolicus MGA3 [Krog 2013]
- poor activity with 2-propanol and 1,2-popanediol; Bacillus methanolicus, Bacillus methanolicus MGA3 [Ochsner 2014]
- 1,3-propandiol + NAD+ -> ? + NADH + H+ (low activity); Bacillus methanolicus [Krog 2013]
- 1,3-propandiol + NAD+ -> ? + NADH + H+ (very low activity); Bacillus methanolicus [Krog 2013]
- butanol + NAD+ -> butanal + NADH + H+; Bacillus methanolicus [Krog 2013]
- butanol + NAD+ -> butyraldehyde + NADH + H+; Lysinibacillus xylanilyticus [Lee 2020]
- butanol + NAD+ -> KCTC 13423 butyraldehyde + NADH + H+; Lysinibacillus xylanilyticus [Lee 2020]
- ethanol + NAD+ -> acetaldehyde + NADH + H+; Lysinibacillus xylanilyticus [Lee 2020]
- ethanol + NAD+ -> ethanal + NADH (best substrate); Bacillus methanolicus [Arfman 1990]
- ethanol + NAD+ -> KCTC 13423 acetaldehyde + NADH + H+; Lysinibacillus xylanilyticus [Lee 2020]
- ethanol + NAD+ <=> acetaldehyde + NADH + H+; Bacillus methanolicus, Cupriavidus necator, Cupriavidus necator N-1, Bacillus methanolicus MGA3 [Krog 2013, Wu 2016, Ochsner 2014]
- ethanol + NAD+ <=> ethanal + NADH (best substrate); Bacillus methanolicus [Arfman 1989]
- formaldehyde + NADH + H+ <=> methanol + NAD+; Bacillus methanolicus, Bacillus methanolicus C1 [Yi 2018]
- formaldehyde + NADH + H+ <=> methanol + NAD+ (Mdhs generally show higher activity and affinity for formaldehyde compared to methanol); Bacillus methanolicus, Bacillus methanolicus PB1, Bacillus methanolicus MGA3 [Krog 2013]
- isopropanol + NAD+ -> isopropanal + NADH + H+ (low activity); Bacillus methanolicus [Krog 2013]
- methanol + NAD+ -> formaldehyde + NADH + H+; Bacillus methanolicus, Lysinibacillus xylanilyticus [Vonck 1991, Lee 2020]
- methanol + NAD+ -> formaldehyde + NADH + H+ (44% of activity with ethanol, NADP+ cannot replace NAD+); Bacillus methanolicus [Arfman 1990]
- methanol + NAD+ -> formaldehyde + NADH + H+ (XoxF may not be involved in methylotrophy); Beggiatoa alba [Jewell 2008]
- methanol + NAD+ -> formaldehyde + NADH + H+ (no activity with 2-propanol, 2,3-butandiol, mannitol and glycerol); Bacillus methanolicus [Arfman 1991]
- methanol + NAD+ -> KCTC 13423 formaldehyde + NADH + H+; Lysinibacillus xylanilyticus [Lee 2020]
- methanol + NAD+ <=> formaldehyde + NADH + H+; Bacillus methanolicus, Bacillus methanolicus MGA3, Bacillus methanolicus ATCC 53907, Bacillus methanolicus C1 [Price 2016, Roth 2019, Yi 2018]
- methanol + NAD+ <=> formaldehyde + NADH + H+ (33% of activity with ethanol); Bacillus methanolicus [Arfman 1989]
- methanol + NAD+ <=> formaldehyde + NADH + H+ (very low activity, Mdhs generally show higher activity and affinity for formaldehyde compared to methanol); Bacillus methanolicus, Bacillus methanolicus PB1, Bacillus methanolicus MGA3 [Krog 2013]
- methanol + NAD+ <=> formaldehyde + NADH + H+ (very low activity. Mdhs generally show higher activity and affinity for formaldehyde compared to methanol); Bacillus methanolicus, Bacillus methanolicus PB1, Bacillus methanolicus MGA3 [Krog 2013]
- methanol + NADP+ <=> formaldehyde + NADPH + H+ (Mdh enzyme mutant D41G, no activity of the wild-type enzyme with NADP(H)); Bacillus methanolicus, Bacillus methanolicus MGA3 [Ochsner 2014]
- methanol + NADP+ <=> formaldehyde + NADPH + H+ (Mdh enzyme mutant D98G, no activity of the wild-type enzyme with NADP(H)); Bacillus methanolicus, Bacillus methanolicus MGA3 [Ochsner 2014]
- n-butanol + NAD+ -> n-butanal + NADH (87% of activity with ethanol); Bacillus methanolicus [Arfman 1990]
- n-butanol + NAD+ <=> butyraldehyde + NADH + H+; Cupriavidus necator, Cupriavidus necator N-1, Bacillus methanolicus, Bacillus methanolicus MGA3 [Wu 2016, Ochsner 2014]
- n-butanol + NAD+ <=> n-butanal + NADH (87% of activity with ethanol); Bacillus methanolicus [Arfman 1989]
- n-propanol + NAD+ -> KCTC 13423 propionaldehyde + NADH + H+; Lysinibacillus xylanilyticus [Lee 2020]
- n-propanol + NAD+ -> n-propanal + NADH (71% of activity with ethanol); Bacillus methanolicus [Arfman 1990]
- n-propanol + NAD+ -> propionaldehyde + NADH + H+; Lysinibacillus xylanilyticus [Lee 2020]
- n-propanol + NAD+ <=> n-propanal + NADH (71% of activity with ethanol); Bacillus methanolicus [Arfman 1989]
- n-propanol + NAD+ <=> propionaldehyde + NADH + H+; Bacillus methanolicus [Ochsner 2014]
- propanol + NAD+ -> propanal + NADH + H+; Bacillus methanolicus [Krog 2013]
- propanol + NAD+ <=> propionaldehyde + NADH + H+; Cupriavidus necator, Cupriavidus necator N-1 [Wu 2016]

Cofactors:
- no methanol oxidation activity is detected when NADP+ is used; Cupriavidus necator [Wu 2016]
- no pyrroloquinoline quinone enzyme; Bacillus methanolicus [Arfman 1989]
- enzyme contains most probably 1 NAD(H) cofactor molecule/subunit serving as primary electron acceptor, exogenous NAD+ (coenzyme) is responsible for reoxidation of enzyme bound NADH; Bacillus methanolicus [Arfman 1997]
- NAD+; Bacillus methanolicus, Weizmannia coagulans, Desulfitobacterium hafniense, Lysinibacillus fusiformis, Lysinibacillus sphaericus, Desulfofundulus kuznetsovii, Geobacillus stearothermophilus, Lysinibacillus xylanilyticus [Ochsner 2014, Mueller 2015, Whitaker 2017, Price 2016, Le 2021]
- NAD+ (dependent on); Bacillus methanolicus [Krog 2013]
- NAD+ (required, specific for); Bacillus methanolicus [Arfman 1989, Arfman 1990, Vonck 1991, Arfman 1991]
- NAD+ (specific for); Cupriavidus necator [Wu 2016]
- NAD+ (tightly but not covalentely bound to enzyme); Bacillus methanolicus [Kloosterman 2002]
- NAD+ (tightly but not covalentely bound to enzyme, a second NAD+ is required for the regeneration of bound NADH); Bacillus methanolicus [Hektor 2002]
- NADH; Bacillus methanolicus [Krog 2013, Price 2016]

Metals and ions:
- no or poor effects by 1 mM of Fe2+, Mn2+, K+, and Mg2+; Cupriavidus necator [Wu 2016]
- Co2+ (slightly activating at 1 mM); Cupriavidus necator [Wu 2016]
- Mg2+; Bacillus methanolicus [Vonck 1991]
- Mg2+ (bound to enzyme, essential for binding of NAD+); Bacillus methanolicus [Kloosterman 2002, Hektor 2002]
- Mg2+ (required, 1-2 mol per mol subunit, atomic absorption spectroscopy, activation by activator protein depends on Mg2+, Zn2+, Mn2+, Ca2+ cannot replace Mg2+); Bacillus methanolicus [Arfman 1991]
- Mg2+ 10 mM, strong activation; Lysinibacillus xylanilyticus [Lee 2020]
- Ni2+ (activates at 1 mM); Cupriavidus necator [Wu 2016]
- Zn2+ (bound to enzyme); Bacillus methanolicus [Kloosterman 2002, Hektor 2002]
- Zn2+ (required, 1 mol per mol subunit, atomic absorption spectroscopy); Bacillus methanolicus [Vonck 1991]

Activators (+):
- Mdh2 from Cupriavidus necator does not require activation by and is insensitive to known activators such as Bacillus methanolicus ACT and Escherichia coli Nudix hydrolase NudF, or putative native Cupriavidus necator activators in the Nudix family under mesophilic condition. The enzyme exhibits higher or comparable activity and affinity toward methanol relative to the Bacillus methanolicus Mdh with or without activator ACT in a wide range of temperatures; Cupriavidus necator [Wu 2016]
- no activation by activator protein Act, UniProt ID I3EA59; Lysinibacillus fusiformis [Mueller 2015]
- strongly stimulated by the ACT protein; Bacillus methanolicus [Kloosterman 2002, Hektor 2002]
- the enzyme is activated by several Nudix hydrolases, relative activities of Adh enzymes, overview; Bacillus methanolicus [Ochsner 2014]
- Act (activator protein, UniProt ID I3EA59, the in vitro activity of Bacillus coagulans Adh is increased by the endogenous activator protein Act, a Nudix hydrolase); Weizmannia coagulans [Mueller 2015]
- Act (activator protein, UniProt ID I3EA59, the in vitro activity of Bacillus methanolicus Mdh is increased by the endogenous activator protein Act, a Nudix hydrolase, in a pH-dependent manner. Act increases the Vmax of the enzyme and decreases the Km for methanol, the increase was 23fold at pH 7.4 and 50fold at pH 9.0); Bacillus methanolicus [Ochsner 2014]
- Act (activator protein, UniProt ID I3EA59, the in vitro activity of Bacillus methanolicus Mdh is increased by the endogenous activator protein Act, a Nudix hydrolase, no activation in vivo); Bacillus methanolicus [Mueller 2015]
- Act (activator protein, UniProt ID I3EA59, the in vitro activity of Bacillus methanolicus Mdh3 is increased by the endogenous activator protein Act, a Nudix hydrolase); Bacillus methanolicus [Mueller 2015]
- Act (activator protein, UniProt ID I3EA59, the in vitro activity of Desulfitobacterium hafniense Adh is increased by the endogenous activator protein Act, a Nudix hydrolase); Desulfitobacterium hafniense [Mueller 2015]
- Act protein (activator protein, UniProt ID I3EA59, the in vitro activity of Lysinibacillus sphaericus Mdh is increased by the endogenous activator protein Act, a Nudix hydrolase); Lysinibacillus sphaericus [Mueller 2015]
- Activator protein; Bacillus methanolicus [Arfman 1992]
- Activator protein (activation in presence of Mg2+, in vitro: 3 mol soluble activator protein per mol enzyme, in vivo estimated as 1 mol per 17.5 mol enzyme, MW 50000 with two subunits of MW 27000 each, in presence of activator protein and Mg2+ enzyme possesses a high affinity active site for alcohol and NAD+, up to 40fold increase of activity, primarily of Vmax, slight decrease of Km-value for methanol, enzyme/activator-interaction is dilution-sensitive, no stimulation of formaldehyde reduction); Bacillus methanolicus [Arfman 1991]
- activator protein ACT (UniProt ID I3EA59, the in vitro activity of Bacillus methanolicus Mdh is increased by the endogenous activator protein Act, a Nudix hydrolase, in a pH-dependent manner. Act increases the Vmax of the enzyme and decreases the Km for methanol, the increase is 20fold at pH 7.4 and 9fold at pH 9.0); Bacillus methanolicus [Ochsner 2014]
- activator protein ACT (all three isozymes are activated by ACT, which is encoded by gene act, overview); Bacillus methanolicus [Krog 2013]
- Activator protein each activator protein subunit binds one molecule of NADH, activator may facilitate oxidation of reduced enzyme bound NADH cofactor; Bacillus methanolicus [Arfman 1997]
- NudBC (a Nudix hydrolase from Bacillus coagulans, UniProt ID G2TKZ3); Bacillus methanolicus [Ochsner 2014]
- NudDK (a Nudix hydrolase from Desulfotomaculum kuznetsovii, UniProt ID F6CJI1); Bacillus methanolicus [Ochsner 2014]
- NudF protein (can be catalytically stimulated by the Bacillus subtilis NudF protein in vitro); Bacillus methanolicus [Krog 2013]
- NudLF (a Nudix hydrolase from Lysinibacillus fusiformis, UniProt ID D7WXY3); Bacillus methanolicus [Ochsner 2014]
- NudLS (a Nudix hydrolase from Lysinibacillus sphaericus, UniProt ID B1HRL7); Bacillus methanolicus [Ochsner 2014]

Inhibitors (-):
- 1,10-phenanthroline (reduction of aldehyde); Bacillus methanolicus [Vonck 1991]
- Ca2+ (slight inhibition at 1 mM); Cupriavidus necator [Wu 2016]
- Co2+; Lysinibacillus xylanilyticus [Lee 2020]
- Cu2+; Lysinibacillus xylanilyticus [Lee 2020]
- Cu2+ (strong inhibition at 1 mM); Cupriavidus necator [Wu 2016]
- EDTA (reduction of aldehyde); Bacillus methanolicus [Vonck 1991]
- EDTA (slight inhibition at 1 mM); Cupriavidus necator [Wu 2016]
- iodoacetate (weak inhibition of aldehyde reduction); Bacillus methanolicus [Vonck 1991]
- N-ethylmaleimide (weak inhibition of aldehyde reduction); Bacillus methanolicus [Vonck 1991]
- Na+ (slight inhibition at 1 mM); Cupriavidus necator [Wu 2016]
- Zn2+; Lysinibacillus xylanilyticus [Lee 2020]
- Zn2+ (strong inhibition at 1 mM); Cupriavidus necator [Wu 2016]

KM:
- 3.8 mM and 166 mM, methanol, due to two active sites biphasic kinetics for methanol, ethanol or NAD+ in cell-free extracts, not for formaldehyde; Bacillus methanolicus [Arfman 1989]
- Michaelis-Menten kinetics; Bacillus methanolicus [Ochsner 2014]
- biphasic kinetics with all alcoholic substrates and NAD+ in the presence of activator protein; Bacillus methanolicus [Arfman 1991]
- 0.0072 mM for n-butanol (pH 9.5, 30°C, recombinant wild-type enzyme); Cupriavidus necator [Wu 2016]
- 0.01 mM for methanol (pH 9.5, 55°C, mutant enzyme E396V); Lysinibacillus xylanilyticus [Le 2021]
- 0.0113 mM for n-butanol (pH 9.5, 30°C, recombinant mutant A31V); Cupriavidus necator [Wu 2016]
- 0.02 mM for NAD+ (native enzyme, pH 9.5, 50°C); Bacillus methanolicus [Kloosterman 2002, Hektor 2002]
- 0.0216 mM for methanol (pH 9.5, 30°C, recombinant mutant A26V/A31V/A169V); Cupriavidus necator [Wu 2016]
- 0.0269 mM for methanol (pH 9.5, 30°C, recombinant mutant A169V); Cupriavidus necator [Wu 2016]
- 0.0307 mM for methanol (pH 9.5, 30°C, recombinant mutant A26V/A169V); Cupriavidus necator [Wu 2016]
- 0.04 mM for NAD+ (recombinant enzyme without added Mg2+, pH 9.5, 50°C); Bacillus methanolicus [Hektor 2002]
- 0.04 mM for NAD+ (recombinant enzyme, pH 9.5, 50°C); Bacillus methanolicus [Kloosterman 2002]
- 0.046 mM for methanol (pH 9.5, 55°C, mutant enzyme K318N); Lysinibacillus xylanilyticus [Le 2021]
- 0.0665 mM for n-butanol (pH 9.5, 30°C, recombinant mutant A169V); Cupriavidus necator [Wu 2016]
- 0.0759 mM for n-butanol (pH 9.5, 30°C, recombinant mutant A26V/A169V); Cupriavidus necator [Wu 2016]
- 0.093 mM for NAD+ (pH 9.5, 30°C, recombinant wild-type enzyme); Cupriavidus necator [Wu 2016]
- 0.12 mM for n-butanol (pH 9.5, 30°C, recombinant mutant A26V/A31V/A169V); Cupriavidus necator [Wu 2016]
- 0.129 mM for methanol (pH 9.5, 30°C, recombinant mutant A31V); Cupriavidus necator [Wu 2016]
- 0.132 mM for methanol (pH 9.5, 30°C, recombinant wild-type enzyme); Cupriavidus necator [Wu 2016]
- 0.2 mM for NAD+ (S97T mutant enzyme without added Mg2+, pH 9.5, 50°C); Bacillus methanolicus [Hektor 2002]
- 0.233 mM for methanol (pH 9.5, 55°C, mutant enzyme E396V/K318N); Lysinibacillus xylanilyticus [Le 2021]
- 0.372 mM for methanol (pH 9.5, 55°C, mutant enzyme K46E); Lysinibacillus xylanilyticus [Le 2021]
- 1 mM for formaldehyde (pH 6.7, 45°C, isozyme Mdh3); Bacillus methanolicus [Krog 2013]
- 1.1 mM for formaldehyde (pH 6.7, 45°C, isozyme Mdh1); Bacillus methanolicus [Krog 2013]
- 1.311 mM for methanol (pH 9.5, 55°C, wild-type enzyme); Lysinibacillus xylanilyticus [Le 2021]
- 1151 mM for methanol (recombinant enzyme mutant S98G, pH 7.4, 30°C, in absence of activator Act); Bacillus methanolicus [Ochsner 2014]
- 137 mM for methanol (recombinant enzyme mutant D38G, pH 7.4, 30°C, in presence of activator Act, with NADP+); Bacillus methanolicus [Ochsner 2014]
- 150 mM for methanol (recombinant enzyme, pH 9.0, 30°C, in absence of activator Act); Bacillus methanolicus [Ochsner 2014]
- 161 mM for ethanol (recombinant enzyme, pH 9.0, 30°C, in presence of activator Act); Bacillus methanolicus [Ochsner 2014]
- 2 mM for formaldehyde; Bacillus methanolicus [Arfman 1989]
- 2.5 mM for NAD+ (S97G mutant enzyme without added Mg2+, pH 9.5, 50°C); Bacillus methanolicus [Hektor 2002]
- 224 mM for ethanol (recombinant enzyme, pH 9.0, 30°C, in absence of activator Act); Bacillus methanolicus [Ochsner 2014]
- 225 mM for ethanol (recombinant enzyme, pH 7.4, 30°C, in absence of activator Act); Bacillus methanolicus [Ochsner 2014]
- 25 mM for methanol (recombinant enzyme, pH 7.4, 30°C, in presence of activator Act); Bacillus methanolicus [Ochsner 2014]
- 255 mM for methanol (recombinant enzyme, pH 7.4, 30°C, in presence of activator Act); Bacillus methanolicus [Ochsner 2014]
- 3 mM for formaldehyde (pH 6.7, 45°C, isozyme Mdh1); Bacillus methanolicus [Krog 2013]
- 329 mM for methanol (pH 9.5, 37°C, mutant enzyme A164P/A363L); Bacillus methanolicus [Roth 2019]
- 349 mM for methanol (recombinant enzyme, pH 7.4, 30°C, in absence of activator Act); Bacillus methanolicus [Ochsner 2014]
- 379 mM for methanol (recombinant enzyme mutant D38G, pH 7.4, 30°C, in absence of activator Act, with NADP+); Bacillus methanolicus [Ochsner 2014]
- 4.5 mM for formaldehyde (pH 6.7, 45°C, isozyme Mdh2); Bacillus methanolicus [Krog 2013]
- 416 mM for methanol (recombinant enzyme, pH 9.0, 30°C, in absence of activator Act); Bacillus methanolicus [Ochsner 2014]
- 432 mM for methanol (pH 9.5, 37°C, mutant enzyme A363L); Bacillus methanolicus [Roth 2019]
- 440 mM for methanol (pH 9.5, 37°C, mutant enzyme A164P); Bacillus methanolicus [Roth 2019]
- 51 mM for ethanol (recombinant enzyme, pH 7.4, 30°C, in presence of activator Act); Bacillus methanolicus [Ochsner 2014]
- 615 mM for methanol (pH 9.5, 37°C, mutant enzyme E123G); Bacillus methanolicus [Roth 2019]
- 627 mM for methanol (pH 9.5, 37°C, mutant enzyme M163V); Bacillus methanolicus [Roth 2019]
- 636 mM for methanol (pH 9.5, 37°C, wild-type enzyme); Bacillus methanolicus [Roth 2019]
- 7 mM for formaldehyde (pH 6.7, 45°C, isozyme Mdh2); Bacillus methanolicus [Krog 2013]
- 7.1 mM for formaldehyde (pH 6.7, 45°C, isozyme Mdh3); Bacillus methanolicus [Krog 2013]
- 733 mM for methanol (recombinant enzyme, pH 7.4, 30°C, in absence of activator Act); Bacillus methanolicus [Ochsner 2014]
- 847 mM for methanol (recombinant enzyme mutant S98G, pH 7.4, 30°C, in presence of activator Act); Bacillus methanolicus [Ochsner 2014]
- 9 mM for methanol (recombinant enzyme, pH 9.0, 30°C, in presence of activator Act); Bacillus methanolicus [Ochsner 2014]
- 96 mM for methanol (recombinant enzyme, pH 9.0, 30°C, in presence of activator Act); Bacillus methanolicus [Ochsner 2014]

kcat:
- 0.02 s-1 for methanol (pH 9.5, 55°C, mutant enzyme E396V); Lysinibacillus xylanilyticus [Le 2021]
- 0.022 s-1 for methanol (pH 9.5, 55°C, mutant enzyme E396V/K318N); Lysinibacillus xylanilyticus [Le 2021]
- 0.027 s-1 for methanol (pH 9.5, 55°C, mutant enzyme K318N); Lysinibacillus xylanilyticus [Le 2021]
- 0.028 s-1 for methanol (pH 9.5, 55°C, mutant enzyme K46E); Lysinibacillus xylanilyticus [Le 2021]
- 0.0333 s-1 for methanol (pH 9.5, 55°C, wild-type enzyme); Lysinibacillus xylanilyticus [Le 2021]
- 0.13 s-1 for methanol (pH 9.5, 30°C, recombinant mutant A169V); Cupriavidus necator [Wu 2016]
- 0.2 s-1 for methanol (pH 9.5, 30°C, recombinant mutant A26V/A31V/A169V); Cupriavidus necator [Wu 2016]
- 0.21 s-1 for methanol (pH 9.5, 30°C, recombinant mutant A26V/A169V); Cupriavidus necator [Wu 2016]
- 0.22 s-1 for methanol (pH 9.5, 30°C, recombinant wild-type enzyme); Cupriavidus necator [Wu 2016]
- 0.24 s-1 for NAD+ (pH 9.5, 30°C, recombinant wild-type enzyme); Cupriavidus necator [Wu 2016]
- 0.25 s-1 for methanol (pH 9.5, 30°C, recombinant mutant A31V); Cupriavidus necator [Wu 2016]
- 3.3 s-1 for n-butanol (pH 9.5, 30°C, recombinant mutant A169V); Cupriavidus necator [Wu 2016]
- 5 s-1 for n-butanol (pH 9.5, 30°C, recombinant mutant A26V/A169V); Cupriavidus necator [Wu 2016]
- 5.7 s-1 for n-butanol (pH 9.5, 30°C, recombinant mutant A26V/A31V/A169V); Cupriavidus necator [Wu 2016]
- 6.5 s-1 for n-butanol (pH 9.5, 30°C, recombinant wild-type enzyme); Cupriavidus necator [Wu 2016]
- 7.2 s-1 for n-butanol (pH 9.5, 30°C, recombinant mutant A31V); Cupriavidus necator [Wu 2016]

kcat/KM:
- 0.00004 mM-1 s-1 for methanol (recombinant enzyme, pH 7.4, 30°C, in absence of activator Act); Bacillus methanolicus [Ochsner 2014]
- 0.0001 mM-1 s-1 for methanol (recombinant enzyme mutant D38G, pH 7.4, 30°C, in absence of activator Act, with NADP+); Bacillus methanolicus [Ochsner 2014]
- 0.00023 mM-1 s-1 for methanol (pH 9.5, 37°C, wild-type enzyme); Bacillus methanolicus [Roth 2019]
- 0.00025 mM-1 s-1 for methanol (pH 9.5, 37°C, mutant enzyme E123G); Bacillus methanolicus [Roth 2019]
- 0.0003 mM-1 s-1 for methanol (recombinant enzyme mutant S98G, pH 7.4, 30°C, in absence of activator Act); Bacillus methanolicus [Ochsner 2014]
- 0.0003 mM-1 s-1 for methanol (recombinant enzyme, pH 7.4, 30°C, in absence of activator Act); Bacillus methanolicus [Ochsner 2014]
- 0.0003 mM-1 s-1 for methanol (recombinant enzyme, pH 9.0, 30°C, in absence of activator Act); Bacillus methanolicus [Ochsner 2014]
- 0.00035 mM-1 s-1 for methanol (pH 9.5, 37°C, mutant enzyme M163V); Bacillus methanolicus [Roth 2019]
- 0.0006 mM-1 s-1 for ethanol (recombinant enzyme, pH 7.4, 30°C, in absence of activator Act); Bacillus methanolicus [Ochsner 2014]
- 0.0006 mM-1 s-1 for methanol (recombinant enzyme mutant D38G, pH 7.4, 30°C, in presence of activator Act, with NADP+); Bacillus methanolicus [Ochsner 2014]
- 0.00069 mM-1 s-1 for methanol (pH 9.5, 37°C, mutant enzyme A164P); Bacillus methanolicus [Roth 2019]
- 0.0007 mM-1 s-1 for methanol (recombinant enzyme mutant S98G, pH 7.4, 30°C, in presence of activator Act); Bacillus methanolicus [Ochsner 2014]
- 0.0007 mM-1 s-1 for methanol (recombinant enzyme, pH 9.0, 30°C, in absence of activator Act); Bacillus methanolicus [Ochsner 2014]
- 0.0008 mM-1 s-1 for methanol (recombinant enzyme, pH 7.4, 30°C, in presence of activator Act); Bacillus methanolicus [Ochsner 2014]
- 0.00108 mM-1 s-1 for methanol (pH 9.5, 37°C, mutant enzyme A164P/A363L); Bacillus methanolicus [Roth 2019]
- 0.00118 mM-1 s-1 for methanol (pH 9.5, 37°C, mutant enzyme A363L); Bacillus methanolicus [Roth 2019]
- 0.0014 mM-1 s-1 for ethanol (recombinant enzyme, pH 9.0, 30°C, in absence of activator Act); Bacillus methanolicus [Ochsner 2014]
- 0.0016 mM-1 s-1 for methanol (pH 9.5, 30°C, recombinant wild-type enzyme); Cupriavidus necator [Wu 2016]
- 0.0019 mM-1 s-1 for methanol (pH 9.5, 30°C, recombinant mutant A31V); Cupriavidus necator [Wu 2016]
- 0.0028 mM-1 s-1 for methanol (recombinant enzyme, pH 9.0, 30°C, in presence of activator Act); Bacillus methanolicus [Ochsner 2014]
- 0.0048 mM-1 s-1 for methanol (pH 9.5, 30°C, recombinant mutant A169V); Cupriavidus necator [Wu 2016]
- 0.0068 mM-1 s-1 for methanol (pH 9.5, 30°C, recombinant mutant A26V/A169V); Cupriavidus necator [Wu 2016]
- 0.0068 mM-1 s-1 for methanol (recombinant enzyme, pH 7.4, 30°C, in presence of activator Act); Bacillus methanolicus [Ochsner 2014]
- 0.0074 mM-1 s-1 for ethanol (recombinant enzyme, pH 7.4, 30°C, in presence of activator Act); Bacillus methanolicus [Ochsner 2014]
- 0.0093 mM-1 s-1 for methanol (pH 9.5, 30°C, recombinant mutant A26V/A31V/A169V); Cupriavidus necator [Wu 2016]
- 0.0143 mM-1 s-1 for ethanol (recombinant enzyme, pH 9.0, 30°C, in presence of activator Act); Bacillus methanolicus [Ochsner 2014]
- 0.025 mM-1 s-1 for methanol (pH 9.5, 55°C, wild-type enzyme); Lysinibacillus xylanilyticus [Le 2021]
- 0.0353 mM-1 s-1 for methanol (recombinant enzyme, pH 9.0, 30°C, in presence of activator Act); Bacillus methanolicus [Ochsner 2014]
- 0.048 mM-1 s-1 for n-butanol (pH 9.5, 30°C, recombinant mutant A26V/A31V/A169V); Cupriavidus necator [Wu 2016]
- 0.05 mM-1 s-1 for n-butanol (pH 9.5, 30°C, recombinant mutant A169V); Cupriavidus necator [Wu 2016]
- 0.066 mM-1 s-1 for n-butanol (pH 9.5, 30°C, recombinant mutant A26V/A169V); Cupriavidus necator [Wu 2016]
- 0.076 mM-1 s-1 for methanol (pH 9.5, 55°C, mutant enzyme K46E); Lysinibacillus xylanilyticus [Le 2021]
- 0.093 mM-1 s-1 for methanol (pH 9.5, 55°C, mutant enzyme E396V/K318N); Lysinibacillus xylanilyticus [Le 2021]
- 0.258 mM-1 s-1 for NAD+ (pH 9.5, 30°C, recombinant wild-type enzyme); Cupriavidus necator [Wu 2016]
- 0.58 mM-1 s-1 for methanol (pH 9.5, 55°C, mutant enzyme K318N); Lysinibacillus xylanilyticus [Le 2021]
- 0.637 mM-1 s-1 for n-butanol (pH 9.5, 30°C, recombinant mutant A31V); Cupriavidus necator [Wu 2016]
- 0.903 mM-1 s-1 for n-butanol (pH 9.5, 30°C, recombinant wild-type enzyme); Cupriavidus necator [Wu 2016]
- 2 mM-1 s-1 for methanol (pH 9.5, 55°C, mutant enzyme E396V); Lysinibacillus xylanilyticus [Le 2021]

References:
[Arfman 1989] Arfman, N.; Watling, E.M.; Clement, W.; Van Oosterwijk, R.J.; De Vries, G.E.; Harder, W.; Attwood, M.M.; Dijkhuizen, L. Methanol metabolism in thermotolerant methylotrophic Bacillus strains involving a novel catabolic NAD-dependent methanol dehydrogenase as a key enzyme (1989), Arch. Microbiol., 152, 280-288.
[Arfman 1990] Arfman, N.; Dijkhuizen, L. Methanol dehydrogenase from thermotolerant methylotroph Bacillus C1 (1990), Methods Enzymol., 188, 223-226.
[Vonck 1991] Vonck, J.; Arfman, N.; De Vries, G.E.; Van Beeumen, J.; Van Bruggen, E.F.J.; Dijkhuizen, L. Electron microscopic analysis and biochemical characterization of a novel methanol dehydrogenase from the thermotolerant Bacillus sp. C1 (1991), J. Biol. Chem., 266, 3949-3954.
[Arfman 1991] Arfman, N.; Van Beeumen, J.; De Vries, G.E.; Harder, W.; Dijkhuizen, L. Purification and characterization of an activator protein for methanol dehydrogenase from thermotolerant Bacillus sp. (1991), J. Biol. Chem., 266, 3955-3960.
[Arfman 1992] Arfman, N.; de Vries, K.J.; Moezelaar, H.R.; Attwood, M.M.; Robinson, G.K.; van Geel, M.; Dijkhuizen, L. Environmental regulation of alcohol metabolism in thermotolerant methylotrophic Bacillus strains (1992), Arch. Microbiol., 157, 272-278.
[Arfman 1997] Arfman, N.; Hektor, H.J.; Bystrykh, L.V.; Govorukhina, N.I.; Dijkhuizen, L.; Frank, J. Properties of an NAD(H)-containing methanol dehydrogenase and its activator protein from Bacillus methanolicus (1997), Eur. J. Biochem., 244, 426-433.
[Kloosterman 2002] Kloosterman, H.; Vrijbloed, J.W.; Dijkhuizen, L. Molecular, biochemical, and functional characterization of a Nudix hydrolase protein that stimulates the activity of a nicotinoprotein alcohol dehydrogenase (2002), J. Biol. Chem., 277, 34785-34792.
[Hektor 2002] Hektor, H.J.; Kloosterman, H.; Dijkhuizen, L. Identification of a magnesium-dependent NAD(P)(H)-binding domain in the nicotinoprotein methanol dehydrogenase from Bacillus methanolicus (2002), J. Biol. Chem., 277, 46966-46973.
[Jewell 2008] Jewell, T.; Huston, S.L.; Nelson, D.C. Methylotrophy in freshwater Beggiatoa alba strains (2008), Appl. Environ. Microbiol., 74, 5575-5578.
[Krog 2013] Krog, A.; Heggeset, T.M.; Mueller, J.E.; Kupper, C.E.; Schneider, O.; Vorholt, J.A.; Ellingsen, T.E.; Brautaset, T. Methylotrophic Bacillus methanolicus encodes two chromosomal and one plasmid born NAD+ dependent methanol dehydrogenase paralogs with different catalytic and biochemical properties (2013), PLoS ONE, 8, e59188.
[Wu 2016] Wu, T.Y.; Chen, C.T.; Liu, J.T.; Bogorad, I.W.; Damoiseaux, R.; Liao, J.C. Characterization and evolution of an activator-independent methanol dehydrogenase from Cupriavidus necator N-1 (2016), Appl. Microbiol. Biotechnol., 100, 4969-4983 .
[Ochsner 2014] Ochsner, A.M.; Mueller, J.E.; Mora, C.A.; Vorholt, J.A. In vitro activation of NAD-dependent alcohol dehydrogenases by Nudix hydrolases is more widespread than assumed (2014), FEBS Lett., 588, 2993-2999 .
[Mueller 2015] Mueller, J.E.; Meyer, F.; Litsanov, B.; Kiefer, P.; Potthoff, E.; Heux, S.; Quax, W.J.; Wendisch, V.F.; Brautaset, T.; Portais, J.C.; Vorholt, J.A. Engineering Escherichia coli for methanol conversion (2015), Metab. Eng., 28, 190-201 .
[Whitaker 2017] Whitaker, W.; Jones, J.; Bennett, R.; Gonzalez, J.; Vernacchio, V.; Collins, S.; Palmer, M.; Schmidt, S.; Antoniewicz, M.; Koffas, M.; Papoutsakis, E. Engineering the biological conversion of methanol to specialty chemicals in Escherichia coli (2017), Metab. Eng., 39, 49-59 .
[Price 2016] Price, J.; Chen, L.; Whitaker, W.; Papoutsakis, E.; Chen, W. Scaffoldless engineered enzyme assembly for enhanced methanol utilization (2016), Proc. Natl. Acad. Sci. USA, 113, 12691-12696 .
[Zhang 2018] Zhang, W.; Zhang, T.; Song, M.; Dai, Z.; Zhang, S.; Xin, F.; Dong, W.; Ma, J.; Jiang, M. Metabolic engineering of Escherichia coli for high yield production of succinic acid driven by methanol (2018), ACS Synth. Biol., 7, 2803-2811 .
[Roth 2019] Roth, T.B.; Woolston, B.M.; Stephanopoulos, G.; Liu, D.R. Phage-assisted evolution of Bacillus methanolicus methanol dehydrogenase 2 (2019), ACS Synth. Biol., 8, 796-806 .
[Lee 2020] Lee, J.Y.; Park, S.H.; Oh, S.H.; Lee, J.J.; Kwon, K.K.; Kim, S.J.; Choi, M.; Rha, E.; Lee, H.; Lee, D.H.; Sung, B.H.; Yeom, S.J.; Lee, S.G. Discovery and biochemical characterization of a methanol dehydrogenase from Lysinibacillus xylanilyticus (2020), Front. Bioeng. Biotechnol., 8, 67 .
[Le 2021] Le, T.K.; Ju, S.B.; Lee, H.W.; Lee, J.Y.; Oh, S.H.; Kwon, K.K.; Sung, B.H.; Lee, S.G.; Yeom, S.J. Biosensor-based directed evolution of methanol dehydrogenase from Lysinibacillus xylanilyticus (2021), Int. J. Mol. Sci., 22, 1471 .
[Yi 2018] Yi, J.; Lee, J.; Sung, B.H.; Kang, D.K.; Lim, G.; Bae, J.H.; Lee, S.G.; Kim, S.C.; Sohn, J.H. Development of Bacillus methanolicus methanol dehydrogenase with improved formaldehyde reduction activity (2018), Sci. Rep., 8, 12483 .